Glycerol degradation via glycerol kinase pathway in Caloramator mitchellensis

Class: Polyol metabolism

Sub-pathway: glycerone phosphate from sn-glycerol 3-phosphate (aerobic route)
Step 1 of 1: Glycerol 3-phosphate dehydrogenase, gene lhgO_1, UniProt A0A0R3K2G2, EC 1.1.99.-
  sn-glycerol 3-phosphate + A => dihydroxyacetone phosphate + AH2 [RHEA:68972] PMID:34555022
  Cofactors: [2Fe-2S] cluster
  Evidence for the pathway: curator inference
